SynGO synapse annotation of Ptprs
Organism: Rattus norvegicus
Type: Gene Ontology causal activity model
Rationale: Fig.4: "TrkC and PTPσ Ectodomains Induce Excitatory Presynaptic and Postsynaptic Differentiation, Respectively" Fig.5: "Aggregation of TrkC or PTPσ on the Neuron Surface Mediates Postsynaptic and Presynaptic Differentiation, Respectively" Fig.6: "Blockade of TrkC-PTPσ Interaction with a Neutralizing Antibody Inhibits Synaptogenic Activity of TrkC and PTPσ and Reduces Excitatory Synapse Density" The model is that presynaptic PTPσ clusters postsynaptic TrkC which in turn instructs postsynapse assembly.. Experimental description: Experimental Procedures Cell Cultures, Transfection, and Immunocytochemistry Cultures of hippocampal neurons, neuron-fibroblast cocultures, and immunocytochemistry were performed essentially as described (Linhoff et al., 2009). M.W. Linhoff, J. Lauren, R.M. Cassidy, F.A. Dobie, H. Takahashi, H.B. Nygaard, M.S. Airaksinen, S.M. Strittmatter, A.M. Craig An unbiased expression screen for synaptogenic proteins identifies the LRRTM protein family as synaptic organizers. Neuron, 61 (2009) Experimental Procedures Cell Culture Cultures of hippocampal neurons were prepared from E18 rat embryos. - Overexpressed proteins were of rat species: "The cDNAs for full-length rat TrkCTK- (BC078844), TrkCTK+ (NM_019248), TrkCKI25 (AAB26724.1), TrkA (NM_021589), TrkBTK- (NM_001163168), TrkBTK+ (NM_012731), p75NTR (NM_012610) were cloned by RT-PCR from a P11 rat brain cDNA library (Linhoff et al., 2009)..."
Gene products: Ptprs

Annotated activities:
1. activity of Ptprs [cell-based assay, confocal microscopy, over expression analysis, pharmacological assay: PMID 21262467]
   part of: presynapse assembly (occurs in glutamatergic synapse (part of hippocampal formation)) [PMID 21262467]